TRNA-queuosine biosynthesis in Streptococcus thermophilus (strain ATCC BAA-491 / LMD-9)

Class: tRNA modification

Member: S-adenosylmethionine:tRNA ribosyltransferase-isomerase, gene queA (STER_0580), UniProt Q03LS2, EC 2.4.99.17
  7-aminomethyl-7-carbaguanosine(34) in tRNA + S-adenosyl-L-methionine = epoxyqueuosine(34) in tRNA + adenine + L-methionine + 2 H(+) [RHEA:32155]
  Location: Cytoplasm
  Function: Transfers and isomerizes the ribose moiety from AdoMet to the 7-aminomethyl group of 7-deazaguanine (preQ1-tRNA) to give epoxyqueuosine (oQ-tRNA).
  Evidence for the pathway: by sequence model
Member: NADPH-dependent 7-cyano-7-deazaguanine reductase, gene queF (STER_0872), UniProt Q03L13, EC 1.7.1.13
  7-aminomethyl-7-carbaguanine + 2 NADP(+) = 7-cyano-7-carbaguanine + 2 NADPH + 3 H(+) [RHEA:13409]
  Location: Cytoplasm
  Function: Catalyzes the NADPH-dependent reduction of 7-cyano-7-deazaguanine (preQ0) to 7-aminomethyl-7-deazaguanine (preQ1).
  Evidence for the pathway: by sequence model
Member: Queuine tRNA-ribosyltransferase, gene tgt (STER_1785), UniProt Q03IQ5, EC 2.4.2.29
  7-aminomethyl-7-carbaguanine + guanosine(34) in tRNA = 7-aminomethyl-7-carbaguanosine(34) in tRNA + guanine [RHEA:24104]
  Cofactors: Zn(2+)
  Evidence for the pathway: by sequence model
